Pathway figure: Correction To: Signaling pathways in obesity: mechanisms and therapeutic interventions
Paper: Correction To: Signaling pathways in obesity: mechanisms and therapeutic interventions. Xue Wen, et al. Signal Transduct Target Ther. 2022;7:369. PMC9587054, F5
Automatic matches of the figure's words to Homo sapiens gene names (unchecked): FASN, FABP4, BMP4, SIRT1, UCP1, POMC, NPY, AGRP
Automatic matches of the figure's words to Mus musculus gene names (unchecked): Fasn, Fabp4, Bmp4, Sirt1, Ucp1, ac, Pomc, Npy, Agrp

Caption: GLP-1 signaling pathway in obesity pathogenesis. The anti-obesity effect of GLP-1 can be mediated by either peripheral or central signals. In the periphery, the activation of GLP-R by gut-derived GLP-1 enhances the glucose-stimulated insulin secretion, through PKA-dependent or Epac2 pathway. By enhanced PKA activity, GLP-1 alleviates insulin resistance and leads to weight loss in obese diabetic mice by reducing ER stress and improving β-cell function. It also improves insulin sensitivity in peripheral tissue by suppressing AMPK-related pathway and elevating glyoxalase. By interacting with multiple signaling pathways including PI3K, MAPK, and Wnt4-β-catenin pathways, GLP-1 promotes pre-adipocyte differentiation by up-regulating PPARγ and FABP4, but suppresses lipogenesis in mature adipocytes by decreasing fatty acid synthase expression. GLP-1 also enhances lipolysis in WAT by increasing the expression and activity of Sirt1, through yet unknown mechanisms. Additionally, GLP-1 participates in the regulation of thermogenesis by inhibiting BMP4-related signaling pathway and thus induces the expression of thermogenic genes like UCP1. Gut-derived GLP-1 also interacts with GLP-R expressed in vagus, through which the information is transmitted upward to the CNS, which in turns suppresses vagal activity and gastric emptying, so as to increase satiety and reduce food intake. Besides, peripheral GLP-1 plays a role in the regulation of insulin sensitivity and BAT-related thermogenesis in a CNS-dependent manner. the latter is partially mediated by suppressing AMPK signaling pathway. Central GLP-1 produced by neurons in the caudal medulla is transmitted into the hypothalamus and functions to reduce food intake by activating POMC neurons while suppressing AgRP/NPY neurons in this area
